MNXR105711: Y+LAT2 Utilized transport

Reaction: Na(+) (MNXM27) [side 1] + L-cysteine (MNXM738068) [side 2] + L-tyrosine (MNXM76) [side 1] = Na(+) (MNXM27) [side 2] + L-cysteine (MNXM738068) [side 1] + L-tyrosine (MNXM76) [side 2]
Mass and charge balanced. Transport between compartments.
Compounds:
- Na(+) (MNXM27; chebi:29101), Na, charge 1, SMILES [Na+]
- L-cysteine (MNXM738068; chebi:35235), C3H7NO2S, charge 0, SMILES [NH3+][C@@H](CS)C(=O)[O-]
- L-tyrosine (MNXM76; chebi:58315), C9H11NO3, charge 0, SMILES [NH3+][C@@H](CC1=CC=C(O)C=C1)C(=O)[O-]

The same reaction in each source database:
- BiGG r1784 (Y+LAT2 Utilized transport): Sodium [cytosol] + L-Tyrosine [cytosol] + L-Cysteine [extracellular] = L-Cysteine [cytosol] + Sodium [extracellular] + L-Tyrosine [extracellular]
- VMH r1784: Sodium [extracellular] + L-cysteine [cytosol] + L-tyrosine [extracellular] => Sodium [cytosol] + L-cysteine [extracellular] + L-tyrosine [cytosol]
